Currently accepted biosynthetic pathway for PTT shown with solid arrows
In Vitro Characterization of a Heterologously Expressed Nonribosomal Peptide Synthetase Involved in Phosphinothricin Tripeptide Biosynthesis. Jin-Hee Lee, et al. Biochemistry. 2009 Jun 16;48(23):5054-5056. PMC2709985, F1

(A) Currently accepted biosynthetic pathway for PTT shown with solid arrows. An alternative pathway in which AcDMPT is first methylated and then incorporated into the tripeptide is depicted with dashed arrows. (B) Acylated amino acids tested in this work as substrates for PhsA.
